WP4876 (SBML model, repository wikipathways/SARS-CoV-2-WikiPathways)
Converted automatically from a diagram. The converter did not recognize some arrows, so a reaction below may stand for an inhibition or another kind of link.

Publication: PMID 31034780

Orf3a from SARS-CoV has been shown to bind TRAF3 and activate the NLRP3 inflammasome. The activation occurs at two points. First, by ubiquinating NF-kB (p105) to stimulate its proteolytic processing into mature NF-kB (p50), which can then go on to promote the transcription of pro-IL-1B together with RELA (p65). And second, by ubiquitinating ASC (PYCARD) in the NLRP3 inflammasome, which leads to its degradtion and the activation of caspase-1 (CASP1) that goes on to catalyze the production of mature IL-1B, leading to a cytokine storm. While Orf3a of SARS-CoV-2 only has 72.7% sequence identity with that of SARS-CoV, the TRAF3 binding motif PxQxS is 100% conserved (https://alexanderpico.github.io/SARS-CoV-2_Alignments/#Orf3a). Chloroquine, a multi-functional antiviral, decreases the production of IL-1B by affecting "the processing of primary transcripts in the nucleus, the transport of processed mRNA to the cytosol, and the degradation of mRNA." (Jang 2006)
[TRANSCRIPTION_TRANSLATION:ide9837dad] Invalid interaction type. [TBAR:idb1ca554] Invalid interaction type. [ARROW:ida869b531] Interaction edge is invalid (one end is not connected). [ARROW:ide57d0b2] Interaction edge is invalid (one end is not connected).

Compartments: Cytokine Storm (size 1); IL1B (size 1); Nucleus (size 1); default (size 1)

Species
- pro-CASP1: symbol species_0; in default; initial 0; Ensembl ENSG00000137752
- b6589: symbol species_1; in default; initial 0
- pro-IL1B [default]: symbol species_2; initial 0; Ensembl ENSG00000125538
- NLRP3: symbol species_3; in default; initial 0; Ensembl ENSG00000162711
- NFKB1: symbol species_4; in default; initial 0; Ensembl ENSG00000109320
- CASP1: symbol species_5; in default; initial 0; Ensembl ENSG00000137752
- NFKB1 p105: symbol species_6; in default; initial 0; Ensembl ENSG00000109320
- TRAF3: symbol species_7; in default; initial 0; Ensembl ENSG00000131323
- RELA: symbol species_8; in default; initial 0; Ensembl ENSG00000173039
- chloroquine: symbol species_9; in default; initial 0
- f1f54: symbol species_10; in default; initial 0
- pro-IL1B [Nucleus]: symbol species_11; initial 0; Ensembl ENSG00000125538
- d72a0: symbol species_12; in default; initial 0
- Orf3a: symbol species_13; in default; initial 0; refseq YP_009724391
- IL1B: symbol species_14; in default; initial 0; Ensembl ENSG00000125538
- ASC: symbol species_15; in default; initial 0; Ensembl ENSG00000103490

Reactions
1. ed3f9 (biochemical reaction): pro-IL1B [default] => IL1B
   catalyst: CASP1
2. id56c2671f (biochemical reaction): NFKB1 p105 => NFKB1
   stimulator: b6589
3. id7ef1c6cf (biochemical reaction): pro-CASP1 => CASP1
   stimulator: b6589
4. idaa5a11ed (biochemical reaction): pro-IL1B [Nucleus] => pro-IL1B [default]
5. ide9837dad (biochemical reaction): d72a0 => pro-IL1B [Nucleus]
6. idb1ca554: chloroquine => pro-IL1B [Nucleus]
   PMID 16418198